MNXR144873: Phospholipase PE (S. oneidensis)

Reaction: 13 hexadecanoate + 2 octadecanoate + 33 fa3 + 15 fa6 + 12 fa1 + 7 11-methyldodecanoate + 25 octadecenoate + 13 fa11 + 3 heptadecanoate (n-C17:0) + 25 heptadecenoate (n-C17:1) + 2 pentadecanoate (n-C15:0) + 12 pentadecenoate (n-C15:1) + 38 hexadecenoate + 200 acyl-glycerophosphoethanolamine = 200 phosphatidylethanolamine + 200 H2O
Not balanced or not checked.

The same reaction in each source database:
- ModelSEED rxn13738 (Phospholipase PE (S. oneidensis); PLIPPE_SO): H2O + Phosphatidylethanolamine = 0.065 Palmitate + 0.01 ocdca + 0.06 fa1 + 0.065 fa11 + 0.165 fa3 + 0.075 fa6 + 0.19 hexadecenoate + 0.125 octadecenoate + acyl-glycerophosphoethanolamine + 0.035 Iso-C13:0 + 0.015 heptadecanoate (n-C17:0) + 0.125 heptadecenoate (n-C17:1) + 0.06 pentadecenoate (n-C15:1) + 0.01 pentadecanoate (n-C15:0)
